Escherichia coli str. B substr. BL21(DE3) (BioModels MODEL2408040002): Glyoxylate and dicarboxylate metabolism
Organism: Escherichia coli
24 reactions and 31 genes.
The model assigns no subsystems; reactions are grouped by the KEGG pathway of their KEGG reaction, so a group may be only a fragment of its pathway.

reaction | equation | compartment | EC | gene rule | PMID
FTHFD: Formyltetrahydrofolate deformylase | 10-Formyltetrahydrofolate + H2O → Formate + H+ + 5,6,7,8-Tetrahydrofolate | cytosol | 3.5.1.10 | purU [ECD_01208] | -
GHMT2r: Glycine hydroxymethyltransferase, reversible | L-Serine + 5,6,7,8-Tetrahydrofolate ⇌ Glycine + H2O + 5,10-Methylenetetrahydrofolate | cytosol | 2.1.2.1 | glyA [ECD_02443] | -
GLYCL: Glycine Cleavage System | Glycine + NAD+ + 5,6,7,8-Tetrahydrofolate → CO2 + 5,10-Methylenetetrahydrofolate + NADH + Ammonium | cytosol | 1.4.4.2, 1.8.1.4, 2.1.2.10 | lpd [ECD_00115] and gcvH [ECD_02736] and gcvP [ECD_02735] and gcvT [ECD_02737] | -
PGLYCP: Phosphoglycolate phosphatase | 2-Phosphoglycolate + H2O → Glycolate + Phosphate | cytosol | 3.1.3.18 | gph [ECD_03237] | -
TARTD: L(+)-tartrate dehydratase | L-tartrate → H2O + Oxaloacetate | cytosol | 4.2.1.32 | ttdB [ECD_02932] and ttdA [ECD_02931] | -
CS: Citrate synthase | Acetyl-CoA + H2O + Oxaloacetate → Citrate + CoA + H+ | cytosol | 2.3.3.1, 2.3.3.16, 2.3.3.3 | gltA [ECD_00680] | -
ACONTa: Aconitase (half-reaction A, Citrate hydro-lyase) | Citrate ⇌ Cis-Aconitate + H2O | cytosol | 4.2.1.3 | acnB [ECD_00117] or acnA [ECD_01253] | -
ACONTb: Aconitase (half-reaction B, Isocitrate hydro-lyase) | Cis-Aconitate + H2O ⇌ Isocitrate | cytosol | 4.2.1.3 | acnB [ECD_00117] or acnA [ECD_01253] | -
ICL: Isocitrate lyase | Isocitrate → Glyoxylate + Succinate | cytosol | 4.1.3.1 | aceA [ECD_03887] | -
GLXCL: Glyoxalate carboligase | 2 Glyoxylate + H+ → 2-Hydroxy-3-oxopropanoate + CO2 | cytosol | 4.1.1.47 | gcl [ECD_00457] | -
TRSARr: Tartronate semialdehyde reductase | 2-Hydroxy-3-oxopropanoate + H+ + NADH ⇌ (R)-Glycerate + NAD+ | cytosol | 1.1.1.-, 1.1.1.60 | glxR [ECD_00459] or garR [ECD_02990] | -
GLYCK: Glycerate kinase | ATP + (R)-Glycerate → 3-Phospho-D-glycerate + ADP + H+ | cytosol | 2.7.1.31 | glxK [ECD_00464] | -
HPYRI: Hydroxypyruvate isomerase | Hydroxypyruvate ⇌ 2-Hydroxy-3-oxopropanoate | cytosol | 5.3.1.22 | hyi [ECD_00458] | -
GLYCLTDx: Glycolate dehydrogenase (NAD) | Glyoxylate + H+ + NADH → Glycolate + NAD+ | cytosol | 1.1.1.26, 1.1.1.29, 1.1.1.79 | ghrB [ECD_03403] or ghrA [ECD_01030] | -
MALS: Malate synthase | Acetyl-CoA + Glyoxylate + H2O → CoA + H+ + L-Malate | cytosol | 2.3.3.9 | aceB [ECD_03886] or glcB [ECD_02844] | -
MDH: Malate dehydrogenase | L-Malate + NAD+ ⇌ H+ + NADH + Oxaloacetate | cytosol | 1.1.1.299, 1.1.1.37 | mdh [ECD_03096] | -
GLYCLTDy: Glycolate dehydrogenase (NADP) | Glyoxylate + H+ + NADPH → Glycolate + NADP+ | cytosol | 1.1.1.79 | ghrA [ECD_01030] or ghrB [ECD_03403] | -
CAT: Catalase | 2 Hydrogen peroxide → 2 H2O + O2 | cytosol | 1.11.1.21, 1.11.1.6 | katE [ECD_01701] or katG [ECD_03828] | -
HPYRRy: Hydroxypyruvate reductase (NADPH) | H+ + Hydroxypyruvate + NADPH → (R)-Glycerate + NADP+ | cytosol | 1.1.1.-, 1.1.1.79, 1.1.1.81 | ghrA [ECD_01030] or ghrB [ECD_03403] | -
HPYRRx: Hydroxypyruvate reductase (NADH) | H+ + Hydroxypyruvate + NADH → (R)-Glycerate + NAD+ | cytosol | 1.1.1.26, 1.1.1.29, 1.1.1.81 | ghrA [ECD_01030] or ghrB [ECD_03403] | -
ACACT1r: Acetyl-CoA C-acetyltransferase | 2 Acetyl-CoA ⇌ Acetoacetyl-CoA + CoA | cytosol | 2.3.1.9 | fadI [ECD_02266] or atoB [ECD_02151] or fadA [ECD_03736] | -
GLNS: Glutamine synthetase | ATP + L-Glutamate + Ammonium → ADP + L-Glutamine + H+ + Phosphate | cytosol | 6.3.1.2 | glnA [ECD_03755] | -
GCALDD: Glycolaldehyde dehydrogenase | Glycolaldehyde + H2O + NAD+ → Glycolate + 2 H+ + NADH | cytosol | 1.2.1.21 | aldA [ECD_01370] | -
OXCDC: Oxalyl-CoA decarboxylase | H+ + Oxalyl-CoA → CO2 + Formyl-CoA(4-) | cytosol | 4.1.1.8 | oxc [ECD_02283] | -